# prickle
KEGG ortholog K04511
Symbol: PRICKLE

Pathways
Wnt signaling pathway (map04310)
Cadherin signaling (map04519)

Diseases
Progressive myoclonic epilepsy (H00810)

Genes in model organisms
Homo sapiens (human): PRICKLE1, PRICKLE2, PRICKLE4, PRICKLE3
Mus musculus (house mouse): Prickle1, Prickle2, Prickle4, Prickle3
Drosophila melanogaster (fruit fly): pk, esn
Caenorhabditis elegans (nematode): prkl-1
Rattus norvegicus (rat): Prickle2, Prickle1, Prickle4, Prickle3
Danio rerio (zebrafish): prickle1a, prickle2b, prickle1b, prickle3, prickle2a

References
Bosoi CM et al. Identification and characterization of novel rare mutations in the planar cell polarity gene PRICKLE1 in human neural tube defects. Hum Mutat 32:1371-5 (2011) doi:10.1002/humu.21589
